Target: AGPAT5
Organism: Homo sapiens
Identifier: Q9NUQ2
Protein name: 1-acyl-sn-glycerol-3-phosphate acyltransferase epsilon

Regulation collected from pathway and interaction resources:
- AR (Androgen receptor) regulates transcription of AGPAT5 [HTRIdb; PMID 20610535]
- Binding partners, no direction known: UBQLN1 [HuRI, IntAct; PMID 25416956, 32296183]

Intercellular roles and location: intracellular, transmembrane